Automatic matches of the figure's words to Homo sapiens gene names (unchecked): SHH, SMO, KIF7, SUFU, PTCH1, GLI3, GLI2

Caption: miR212 and Hedgehog pathway
Paper: The functions and targets of miR‐212 as a potential biomarker of cancer diagnosis and therapy. Wenjun Chen, et al. J Cell Mol Med. 2020 Feb;24(4):2392-2401. PMC7028855, F2
Pathway figure: miR212 and Hedgehog pathway
